Relations of Homo sapiens RPS10P5 in Comparative Toxicogenomics Database, through Pathway Commons

RPS10P5 is affected by 3',5'-cyclic UMP.